Human-GEM: Drug metabolism (part 2 of 4)
Organism: Homo sapiens
572 reactions and 54 genes.

- simvastatin dihydroxy acid form [cytosol] <=> simvastatin dihydroxy acid form [extracellular]. efflux of simvastatin dihydroxy acid form into hepatic vein, no gene assigned. PMID 1971563.
- ATP + simvastatin dihydroxy acid form => AMP + PPi + simvastatin lactone form in the cytosol. conversion of open acid form to lactone form of simvastatin, no gene assigned. PMID 11950779.
- simvastatin lactone form [cytosol] <=> simvastatin lactone form [endoplasmic reticulum]. SMVitr, no gene assigned.
- H+ + NADPH + O2 + simvastatin lactone form => NADP+ + 3',5'-dihydrodiol-simvastatin-lactone form in the endoplasmic reticulum. formation of 3,5-dihydrodoil simvastatin (EC 1.14.13.-, 1.14.14.1), encoded by CYP2D6 or CYP3A5 or CYP2C8 or CYP3A4. PMID 9321523.
- 3',5'-dihydrodiol-simvastatin-lactone form [endoplasmic reticulum] <=> 3',5'-dihydrodiol-simvastatin-lactone form [cytosol]. 35DSMVitr, no gene assigned.
- ATP [cytosol] + H2O [cytosol] + 3',5'-dihydrodiol-simvastatin-lactone form [cytosol] => ADP [cytosol] + H+ [cytosol] + Pi [cytosol] + 3',5'-dihydrodiol-simvastatin-lactone form [extracellular]. efflux of 3,5-dihydrodiol-simvastatin-lactone form into bile, no gene assigned. PMID 19482594, 16321621, 15497697. ISBN:9780071769396
- H+ + NADPH + O2 + simvastatin lactone form => H2O + NADP+ + 6'-beta-hydroxy simvastatin lactone in the endoplasmic reticulum. oxidation of simvastatin to 6-beta-hydroxy simvastatin (EC 1.14.13.-, 1.14.14.1), encoded by CYP2D6 or CYP3A5 or CYP2C8 or CYP3A4. PMID 9321523, 9804052, 1976071, 1971563, 15998357, 9217719, 16388406.
- 6'-beta-hydroxy simvastatin lactone => 3'-hydroxy-simvastatin-lactone form in the endoplasmic reticulum. 6'-beta-hydroxy simvastatin lactone to 3'-hydroxy-simvastatin-lactone form conversion (EC 1.14.13.-, 1.14.14.1), encoded by CYP2D6 or CYP3A5 or CYP2C8 or CYP3A4. PMID 9321523, 9804052, 1976071, 1971563, 15998357, 9217719, 16388406.
- 3'-hydroxy-simvastatin-lactone form [endoplasmic reticulum] <=> 3'-hydroxy-simvastatin-lactone form [cytosol]. 3HSMVitr, no gene assigned.
- H2O + 3'-hydroxy-simvastatin-lactone form => H+ + 3'-hydroxy-simvastatin-acid form in the cytosol. conversion of 3-hydroxy simvastatin lactone to acid form (EC 3.1.1.2), encoded by PON3. PMID 1976071, 9321523.
- ATP [cytosol] + H2O [cytosol] + 3'-hydroxy-simvastatin-acid form [cytosol] => ADP [cytosol] + H+ [cytosol] + Pi [cytosol] + 3'-hydroxy-simvastatin-acid form [extracellular]. efflux of 3-hydroxy-simvastatin-acid form into bile, no gene assigned. PMID 19482594, 16321621, 15497697. ISBN:9780071769396
- 6'-beta-hydroxy simvastatin lactone [endoplasmic reticulum] <=> 6'-beta-hydroxy simvastatin lactone [cytosol]. 6HSMVitr, no gene assigned.
- H2O + 6'-beta-hydroxy simvastatin lactone => H+ + 6'-beta-hydroxy simvastatin acid in the cytosol. conversion of 6-beta-hydroxy simvastatin lactone to acid form (EC 3.1.1.2), encoded by PON3. PMID 1976071, 9321523.
- ATP [cytosol] + H2O [cytosol] + 6'-beta-hydroxy simvastatin acid [cytosol] => ADP [cytosol] + H+ [cytosol] + Pi [cytosol] + 6'-beta-hydroxy simvastatin acid [extracellular]. efflux of 6-beta-hydroxy simvastatin acid into bile, no gene assigned. PMID 19482594, 16321621, 15497697. ISBN:9780071769396
- H+ + NADPH + O2 + simvastatin lactone form => 2 H2O + NADP+ + 6'-exomethylene-simvastatin-lactone form in the endoplasmic reticulum. oxidation of simvastatin to 6-exomethylene lactone form (EC 1.14.13.-, 1.14.14.1), encoded by CYP2D6 or CYP3A5 or CYP2C8 or CYP3A4. PMID 9321523, 9804052, 1976071, 1971563, 15998357, 9217719, 16388406.
- NADPH + 2 O2 + 6'-exomethylene-simvastatin-lactone form => H2O2 + NADP+ + 6'-beta-carboxy-simvastatin-lactone form in the endoplasmic reticulum. cytochrome P450 (6'-exomethylene-simvastatin-lactone form) (EC 1.14.13.-, 1.14.14.1), encoded by CYP2D6 or CYP3A5 or CYP2C8 or CYP3A4. PMID 9321523, 9804052, 1976071, 1971563, 15998357, 9217719, 16388406.
- 6'-beta-carboxy-simvastatin-lactone form [cytosol] <=> 6'-beta-carboxy-simvastatin-lactone form [endoplasmic reticulum]. 6CSMVitr, no gene assigned.
- H+ + H2O + NADPH + O2 + 6'-exomethylene-simvastatin-lactone form => H2O2 + NADP+ + 6'-beta-hydroxy-methyl-simvastatin-lactone form in the endoplasmic reticulum. oxidation of 6-exomethylene simvastatin to 6-beta-hydroxy methyl simvastatin (EC 1.14.13.-, 1.14.14.1), encoded by CYP2D6 or CYP3A5 or CYP2C8 or CYP3A4. PMID 9321523, 9804052, 1976071, 1971563, 15998357, 9217719, 16388406.
- 6'-beta-hydroxy-methyl-simvastatin-lactone form [cytosol] <=> 6'-beta-hydroxy-methyl-simvastatin-lactone form [endoplasmic reticulum]. 6HMSMVitr, no gene assigned.
- simvastatin dihydroxy acid form [cytosol] <=> simvastatin dihydroxy acid form [endoplasmic reticulum]. SMVACIDitr, no gene assigned.
- UDP-glucuronate + simvastatin dihydroxy acid form => UDP + simvastatin-acyl-glucuronide in the endoplasmic reticulum. glucuronidation of the open acid form of simvastatin (EC 2.4.1.17), encoded by UGT1A1 or UGT1A3. PMID 11950779.
- H2O + simvastatin-acyl-glucuronide => glucuronate + H+ + simvastatin dihydroxy acid form in the endoplasmic reticulum. beta-glucuronidase (simvastatin-acyl-glucuronide) (EC 3.2.1.31), no gene assigned. PMID 11950779.
- simvastatin-acyl-glucuronide => glucuronate + simvastatin lactone form in the endoplasmic reticulum. spontaneous conversion of glucuronide to lactone form of simvastatin, no gene assigned. PMID 11950779.
- ATP [cytosol] + H2O [cytosol] + rosuvastatin [cytosol] => ADP [cytosol] + H+ [cytosol] + Pi [cytosol] + rosuvastatin [extracellular]. efflux of rosuvastatin by BCRP from the enterocytes into lumen (EC 7.6.2.2), encoded by ABCG2. https://link.springer.com/chapter/10.1007/978-1-4419-0840-7_2
- rosuvastatin [cytosol] <=> rosuvastatin [extracellular]. exit of rosuvastatin into hepatic vein, no gene assigned. PMID 11256847, 14693307.
- rosuvastatin [cytosol] <=> rosuvastatin [endoplasmic reticulum]. RSVitr, no gene assigned.
- H+ + NADPH + O2 + rosuvastatin => formaldehyde + H2O + NADP+ + N-desmethyl-rosuvastatin in the endoplasmic reticulum. demethylation of rosuvastatin in hepatocytes (EC 1.14.13.-), encoded by CYP2C9 or CYP2C19. PMID 14693307, 11256847, 22108655.
- N-desmethyl-rosuvastatin [cytosol] <=> N-desmethyl-rosuvastatin [endoplasmic reticulum]. NDERSVitr, no gene assigned.
- UDP-glucuronate + rosuvastatin => UDP + rosuvastatin-glucuronide in the endoplasmic reticulum. glucuronidation of rosuvastatin in hepatocytes, encoded by UGT1A1 or UGT1A3 or UGT2B7. PMID 14693307, 11256847, 22108655, 26412035.
- rosuvastatin-glucuronide => glucuronate + rosuvastatin-5S-lactone in the endoplasmic reticulum. spontaneous conversion to rosuvastatin-5S-lactone in hepatocytes, no gene assigned. PMID 14693307, 11256847, 22108655, 11950779, 15801541.
- rosuvastatin-5S-lactone [cytosol] <=> rosuvastatin-5S-lactone [endoplasmic reticulum]. RSVLACitr, no gene assigned.
- H2O + rosuvastatin-glucuronide => glucuronate + H+ + rosuvastatin in the endoplasmic reticulum. beta-glucuronidase of rosuvastatin-glucuronide in hepatocytes, no gene assigned. PMID 14693307, 11256847, 22108655, 11950779, 15801541.
- pravastatin => 3-alpha-iso-pravastatin in the cytosol. isomerization of pravastatin to 3-alpha-iso-pravastatin in hepatocytes, no gene assigned. PMID 9929499, 1680649, 11192473, 9804052.
- ATP [cytosol] + H2O [cytosol] + 3-alpha-iso-pravastatin [cytosol] => ADP [cytosol] + H+ [cytosol] + Pi [cytosol] + 3-alpha-iso-pravastatin [extracellular]. efflux of 3-alpha-iso-pravastatin into bile, encoded by ABCC2 or ABCB11 or ABCG2. PMID 16714062, 17177112.
- 3-alpha-iso-pravastatin [cytosol] <=> 3-alpha-iso-pravastatin [extracellular]. 3-alpha-iso-pravastatin exit into portal blood, no gene assigned. PMID 11192473.
- 3-alpha-iso-pravastatin [endoplasmic reticulum] <=> 3-alpha-iso-pravastatin [cytosol]. 3ISPVSitr, no gene assigned.
- pravastatin => 6-epipravastatin in the cytosol. isomerization of pravastatin to 6-epi-pravastatin in hepatocytes, no gene assigned. PMID 9929499, 1680649, 11192473, 9804052.
- ATP [cytosol] + H2O [cytosol] + 6-epipravastatin [cytosol] => ADP [cytosol] + H+ [cytosol] + Pi [cytosol] + 6-epipravastatin [extracellular]. efflux of 6-epipravastatin into bile, encoded by ABCC2 or ABCB11 or ABCG2. PMID 16714062, 17177112.
- 6-epipravastatin [cytosol] <=> 6-epipravastatin [extracellular]. 6-epi-pravastatin exit into portal blood, no gene assigned. PMID 11192473.
- ATP [cytosol] + H2O [cytosol] + pravastatin [cytosol] => ADP [cytosol] + H+ [cytosol] + Pi [cytosol] + pravastatin [extracellular]. pravastatin efflux into lumen for excretion into feces, encoded by ABCC2 or ABCG2. PMID 17177112.
- H+ [extracellular] + pravastatin [extracellular] <=> H+ [cytosol] + pravastatin [cytosol]. uptake of pravastatin by enterocytes via proton coupled mechanism, no gene assigned. PMID 11192473, 1680649.
- pravastatin [cytosol] <=> pravastatin [extracellular]. pravastatin exit into portal blood, no gene assigned. PMID 11192473.
- pravastatin [cytosol] <=> pravastatin [endoplasmic reticulum]. PVSitr, no gene assigned.
- 2 H+ + 2 NADPH + 2 O2 + pravastatin => 2 H2O + 2 NADP+ + 3'-alpha,5'beta-dihydroxy-pravastatin / 3'-alpha5'beta6'beta-trihydroxy pravastatin in the endoplasmic reticulum. conversion of pravastatin to 3-alpha-5-beta-dihydroxy pravastatin in entercoytes (EC 1.14.13.-), encoded by CYP3A4. PMID 9929499, 1680649, 9804052, 11192473.
- 3'-alpha,5'beta-dihydroxy-pravastatin / 3'-alpha5'beta6'beta-trihydroxy pravastatin [endoplasmic reticulum] <=> 3'-alpha,5'beta-dihydroxy-pravastatin / 3'-alpha5'beta6'beta-trihydroxy pravastatin [cytosol]. 35DHPVSitr, no gene assigned.
- 3'-alpha,5'beta-dihydroxy-pravastatin / 3'-alpha5'beta6'beta-trihydroxy pravastatin [cytosol] <=> 3'-alpha,5'beta-dihydroxy-pravastatin / 3'-alpha5'beta6'beta-trihydroxy pravastatin [extracellular]. 3-alpha-5-beta-dihydroxy pravastatin exit into portal blood, no gene assigned. PMID 11192473.
- H+ + NADPH + O2 + pravastatin => H2O + NADP+ + 3'-S-hydroxy-pravastatin in the endoplasmic reticulum. oxidation of pravastatin to 3-hydroxy pravastatin in hepatocytes (EC 1.14.13.-, 1.14.14.94), encoded by CYP3A4 or CYP4F2 or CYP4F3. PMID 9929499, 1680649, 9804052, 11192473.
- 3'-S-hydroxy-pravastatin [endoplasmic reticulum] <=> 3'-S-hydroxy-pravastatin [cytosol]. 3HPVSitr, no gene assigned.
- ATP [cytosol] + H2O [cytosol] + 3'-S-hydroxy-pravastatin [cytosol] => ADP [cytosol] + H+ [cytosol] + Pi [cytosol] + 3'-S-hydroxy-pravastatin [extracellular]. efflux of 3-S-hydroxy-pravastatin into bile, encoded by ABCC2 or ABCB11 or ABCG2. PMID 16714062, 17177112.
- 3'-S-hydroxy-pravastatin [cytosol] <=> 3'-S-hydroxy-pravastatin [extracellular]. 3-hydroxy pravastatin exit into portal blood, no gene assigned. PMID 11192473.
- ATP + CoA + 3'-S-hydroxy-pravastatin => AMP + PPi + 3'-S-hydroxy-pravastatin-CoA in the cytosol. 3HPVSCOAhc, no gene assigned.
- 3'-S-hydroxy-pravastatin-CoA [mitochondria] <=> 3'-S-hydroxy-pravastatin-CoA [cytosol]. 3HPVSCOAitm, no gene assigned.
- 3'-S-hydroxy-pravastatin-CoA [cytosol] <=> 3'-S-hydroxy-pravastatin-CoA [peroxisome]. 3HPVSCOAitx, no gene assigned.
- 2 CoA + 2 H2O + 2 NAD+ + O2 + 3'-S-hydroxy-pravastatin-CoA => 2 acetyl-CoA + 2 H+ + 2 H2O2 + 2 NADH + 3'-S-hydroxy-pravastatin-tetranor-CoA in the peroxisome. acyl-CoA oxidase (EC 1.3.3.6, 4.2.1.17, 1.1.1.35, 2.3.1.16), encoded by ACAA1 or EHHADH or HSD17B4 or ACOX1. PMID 1680649.
- 6 H+ + NADPH + 5 SAH + pravastatin => 2 H2O + NADP+ + 5 SAM + desacyl dehydro-pravastatin in the endoplasmic reticulum. oxidation of pravastatin to desacyl pravastatin in hepatocytes (EC 1.14.13.-), encoded by CYP3A4. PMID 9929499, 1680649, 9804052, 11192474.
- desacyl dehydro-pravastatin [endoplasmic reticulum] <=> desacyl dehydro-pravastatin [cytosol]. DSPVSitr, no gene assigned.
- ATP [cytosol] + H2O [cytosol] + desacyl dehydro-pravastatin [cytosol] => ADP [cytosol] + H+ [cytosol] + Pi [cytosol] + desacyl dehydro-pravastatin [extracellular]. efflux of desacyl dehydro-pravastatin into bile, encoded by ABCC2 or ABCB11 or ABCG2. PMID 16714062, 17177112.
- desacyl dehydro-pravastatin [cytosol] <=> desacyl dehydro-pravastatin [extracellular]. exit of desacyl dehydro-pravastatin into hepatic vein, no gene assigned. PMID 1680649, 11192473, 9804052, 16714062, 18563955.
- UDP-glucuronate + pravastatin => H+ + UDP + pravastatin glucuronide in the endoplasmic reticulum. glucuronidation of pravastatin in hepatocytes, no gene assigned. PMID 1680649, 11950779.
- pravastatin glucuronide [endoplasmic reticulum] <=> pravastatin glucuronide [cytosol]. PVSGLUCitr, no gene assigned.
- ATP [cytosol] + H2O [cytosol] + pravastatin glucuronide [cytosol] => ADP [cytosol] + H+ [cytosol] + Pi [cytosol] + pravastatin glucuronide [extracellular]. efflux of pravastatin glucuronide into bile, encoded by ABCC2 or ABCB11 or ABCG2. PMID 16714062, 17177112.
- pravastatin glucuronide [cytosol] <=> pravastatin glucuronide [extracellular]. exit of pravastatin glucuronide into hepatic vein, no gene assigned. PMID 1680649, 11192473, 9804052, 16714062, 18563955.
- 2 H+ + 2 NADPH + 2 O2 + pravastatin => H2O2 + 2 NADP+ + triol metabolite of pravastatin in the endoplasmic reticulum. formation of triol metabolite of pravastatin in hepatocytes (EC 1.14.13.-), encoded by CYP3A4. PMID 9929499, 1680649, 9804052, 11192474.
- H+ + NADPH + O2 + triol metabolite of pravastatin => 2 H2O + NADP+ + 3-keto-5,6,-dihydroxy-pravastatin in the endoplasmic reticulum. cytochrome P450 (triol metabolite of pravastatin) (EC 1.14.13.-), encoded by CYP3A4. PMID 9929499, 1680649, 9804052, 11192474.
- 3-keto-5,6,-dihydroxy-pravastatin [endoplasmic reticulum] <=> 3-keto-5,6,-dihydroxy-pravastatin [cytosol]. 56DHPVSitr, no gene assigned.
- ATP [cytosol] + H2O [cytosol] + 3-keto-5,6,-dihydroxy-pravastatin [cytosol] => ADP [cytosol] + H+ [cytosol] + Pi [cytosol] + 3-keto-5,6,-dihydroxy-pravastatin [extracellular]. efflux of 3-keto-5,6,-dihydroxy-pravastatin into bile, encoded by ABCC2 or ABCB11 or ABCG2. PMID 16714062, 17177112.
- 3-keto-5,6,-dihydroxy-pravastatin [cytosol] <=> 3-keto-5,6,-dihydroxy-pravastatin [extracellular]. exit of 3-keto-5,6,-dihydroxy-pravastatin into hepatic vein, no gene assigned. PMID 1680649, 11192473, 9804052, 16714062, 18563955.
- triol metabolite of pravastatin [endoplasmic reticulum] <=> triol metabolite of pravastatin [cytosol]. TRIPVSitr, no gene assigned.
- ATP [cytosol] + H2O [cytosol] + triol metabolite of pravastatin [cytosol] => ADP [cytosol] + H+ [cytosol] + Pi [cytosol] + triol metabolite of pravastatin [extracellular]. efflux of triol metabolite of pravastatin into bile, encoded by ABCC2 or ABCB11 or ABCG2. PMID 16714062, 17177112.
- triol metabolite of pravastatin [cytosol] <=> triol metabolite of pravastatin [extracellular]. exit of triol metabolite of pravastatin into hepatic vein, no gene assigned. PMID 1680649, 11192473, 9804052, 16714062, 18563955.
- ATP [cytosol] + H2O [cytosol] + pitavastatin [cytosol] => ADP [cytosol] + H+ [cytosol] + Pi [cytosol] + pitavastatin [extracellular]. efflux of pitavastatin by BCRP from the enterocytes into lumen (EC 7.6.2.2), encoded by ABCG2. https://link.springer.com/chapter/10.1007/978-1-4419-0840-7_2
- pitavastatin [cytosol] <=> pitavastatin [extracellular]. efflux of pitavastatin from enterocytes into portal blood, no gene assigned. PMID 17721009, 17657716, 17086094.
- pitavastatin [cytosol] <=> pitavastatin [endoplasmic reticulum]. PTVSTitr, no gene assigned.
- UDP-glucuronate + pitavastatin => UDP + pitavastatin-glucuronide in the endoplasmic reticulum. glucuronidation of pitavastatin in hepatocytes (EC 2.4.1.17), encoded by UGT1A6 or UGT2B7 or UGT1A1 or UGT1A3 or UGT1A4. PMID 12519692, 15801541, 11950779.
- pitavastatin-glucuronide => glucuronate + pitavastatin-lactone in the endoplasmic reticulum. pitavastatin acyl glucuronide lactonisation, no gene assigned. PMID 12519692, 15801541, 11950779.
- H2O + pitavastatin-lactone => H+ + pitavastatin in the endoplasmic reticulum. hydrolysis of latone to free acid form of pitavastatin in hepatocytes (EC 3.1.1.2), encoded by PON3. PMID 12519692, 15801541, 11950779.
- H+ + NADPH + O2 + pitavastatin => H2O + NADP+ + pitavastatin-M13 in the endoplasmic reticulum. oxidation of pitavastatin to pitavastatin-M13 in hepatocytes (EC 1.14.13.-, 1.14.14.1), encoded by CYP2C9 or CYP2C8. PMID 12519692, 10077432.
- pitavastatin-M13 [endoplasmic reticulum] <=> pitavastatin-M13 [cytosol]. PTVSTM13itr, no gene assigned.
- pitavastatin-M13 [cytosol] <=> pitavastatin-M13 [extracellular]. PTVSTM13te, no gene assigned.
- H+ + NADPH + O2 + pitavastatin => 2 H2O + NADP+ + pitavastatin-M3 in the endoplasmic reticulum. oxidation of pitavastatin to pitavastatin-M3 in hepatocytes (EC 1.14.13.-), encoded by CYP3A4. PMID 12519692, 10077432.
- pitavastatin-M3 [cytosol] <=> pitavastatin-M3 [endoplasmic reticulum]. PTVSTM3itr, no gene assigned.
- pitavastatin-lactone [endoplasmic reticulum] <=> pitavastatin-lactone [cytosol]. PTVSTLACitr, no gene assigned.
- pitavastatin-lactone [cytosol] <=> pitavastatin-lactone [extracellular]. exit of pravastatin-lactone into hepatic vein, no gene assigned. PMID 12519692, 22356292.
- ATP [cytosol] + H2O [cytosol] + fluvastatin [cytosol] => ADP [cytosol] + H+ [cytosol] + Pi [cytosol] + fluvastatin [extracellular]. efflux of fluvastatin into bile for excretion into faeces, no gene assigned. PMID 16046661, 16026004, 11368292. ISBN:9780071769396
- fluvastatin [cytosol] <=> fluvastatin [extracellular]. efflux of fluvastatin from enterocytes into portal blood, no gene assigned. PMID 11368292.
- fluvastatin => threo-isomer of fluvastain in the cytosol. threo isomer formation of fluvastatin, no gene assigned. PMID 8104114.
- threo-isomer of fluvastain [cytosol] <=> threo-isomer of fluvastain [extracellular]. exit of threo-isomer of fluvastain into hepatic vein for excretion in urine, no gene assigned. PMID 8104114, 11368292.
- fluvastatin [cytosol] <=> fluvastatin [peroxisome]. FVSitx, no gene assigned.
- CoA + H2O + NAD+ + fluvastatin => acetyl-CoA + H+ + H2O2 + NADH + deoxy-fluvastatin-dinor in the peroxisome. formation of deoxy-fluvastatin-dinor (EC 1.3.3.6, 4.2.1.17, 1.1.1.35, 2.3.1.16), encoded by ACAA1 or EHHADH or HSD17B4 or ACOX1. PMID 9804052, 8104114.
- deoxy-fluvastatin-dinor [cytosol] <=> deoxy-fluvastatin-dinor [peroxisome]. DEOXFVSitx, no gene assigned.
- ATP + CoA + fluvastatin => AMP + PPi + fluvastatin-CoA form in the cytosol. FVSCOAhc, no gene assigned.
- fluvastatin-CoA form [cytosol] <=> fluvastatin-CoA form [peroxisome]. FVSCOAitx, no gene assigned.
- 4 CoA + 2 FAD + 2 H2O + 4 NAD+ + NADPH + fluvastatin-CoA form => 4 acetyl-CoA + 2 FADH2 + 3 H+ + 4 NADH + NADP+ + des-isoproylpropionic-acid-fluvastatin-CoA in the peroxisome. acyl-CoA oxidase (fluvastatin-CoA form) (EC 1.3.3.6, 4.2.1.17, 1.1.1.35, 2.3.1.16, 1.14.13.-), encoded by ACAA1 or EHHADH or HSD17B4 or CYP2C9 or ACOX1. PMID 9804052, 8104114.
- des-isoproylpropionic-acid-fluvastatin-CoA [peroxisome] <=> des-isoproylpropionic-acid-fluvastatin-CoA [cytosol]. PROFVSCOAitx, no gene assigned.
- H2O + 2 SAM + des-isoproylpropionic-acid-fluvastatin-CoA => CoA + 3 H+ + 2 SAH + des-isoproylpropionic-acid-fluvastatin in the cytosol. des-isoproylpropionic-acid-fluvastatin-CoA to des-isoproylpropionic-acid-fluvastatin conversion, no gene assigned. PMID 9804052, 8104114.
- des-isoproylpropionic-acid-fluvastatin [cytosol] <=> des-isoproylpropionic-acid-fluvastatin [extracellular]. exit of des-isoproylpropionic-acid-fluvastatin into hepatic vein, no gene assigned. PMID 8104114, 11368292.
- fluvastatin [cytosol] <=> fluvastatin [endoplasmic reticulum]. FVSitr, no gene assigned.
- H+ + NADPH + O2 + fluvastatin => H2O + NADP+ + 5-hydroxy-fluvastatin in the endoplasmic reticulum. oxidation of fluvastatin to 5-hydroxy-fluvastatin in hepatocytes (EC 1.14.13.-, 1.14.14.1), encoded by CYP2D6 or CYP2C9 or CYP2C8 or CYP3A4. PMID 10064574, 11368292, 8104114, 9804052.
- UDP-glucuronate + 5-hydroxy-fluvastatin => H+ + UDP + 5-hydroxy-fluvastatin-glucuronide in the endoplasmic reticulum. glucuronidation of 5-hydroxy-fluvastatin, no gene assigned. PMID 8104114.
- 5-hydroxy-fluvastatin-glucuronide [cytosol] <=> 5-hydroxy-fluvastatin-glucuronide [endoplasmic reticulum]. 5OHFVSGLUitr, no gene assigned.
- UDP-glucuronate + 5-hydroxy-fluvastatin => H+ + UDP + 6-hydroxy-fluvastatin-glucuronide in the endoplasmic reticulum. glucuronidation of 6-hydroxy-fluvastatin, no gene assigned. PMID 8104114.
- 6-hydroxy-fluvastatin-glucuronide [cytosol] <=> 6-hydroxy-fluvastatin-glucuronide [endoplasmic reticulum]. 6OHFVSGLUitr, no gene assigned.
- 5-hydroxy-fluvastatin [endoplasmic reticulum] <=> 5-hydroxy-fluvastatin [cytosol]. 5OHFVSitr, no gene assigned.
- ATP [cytosol] + H2O [cytosol] + 5-hydroxy-fluvastatin [cytosol] => ADP [cytosol] + H+ [cytosol] + Pi [cytosol] + 5-hydroxy-fluvastatin [extracellular]. efflux of 5-hydroxy-fluvastatin into bile for excretion into faeces, no gene assigned. PMID 16046661, 16026004, 11368292. ISBN:9780071769396
- H+ + NADPH + O2 + fluvastatin => H2O + NADP+ + 6-hydroxy-fluvastatin in the endoplasmic reticulum. oxidation of fluvastatin to 6-hydroxy-fluvastatin in hepatocytes (EC 1.14.13.-), encoded by CYP2C9. PMID 10064574, 11368292, 8104114, 9804052.
- 6-hydroxy-fluvastatin [cytosol] <=> 6-hydroxy-fluvastatin [endoplasmic reticulum]. 6OHFVSitr, no gene assigned.
- 4 H+ + NADPH + O2 + 3 SAH + fluvastatin => H2O2 + NADP+ + 3 SAM + N-desisopropyl-fluvastatin in the endoplasmic reticulum. oxidation of fluvastatin to N-desisopropyl-fluvastatin in hepatocytes (EC 1.14.13.-), encoded by CYP2C9. PMID 10064574, 11368292, 8104114, 9804052.
- N-desisopropyl-fluvastatin [cytosol] <=> N-desisopropyl-fluvastatin [endoplasmic reticulum]. DESFVSitr, no gene assigned.
- UDP-glucuronate + fluvastatin => UDP + fluvstatin-glucuronide in the endoplasmic reticulum. glucuronidation of fluvastatin, no gene assigned. PMID 15801541, 11950779, 8104114.
- fluvstatin-glucuronide => glucuronate + trans-lactone-fluvastatin in the endoplasmic reticulum. fluvastatin acyl glucuronide lactonisation, no gene assigned. PMID 15801541, 11950779, 8104114.
- H2O + trans-lactone-fluvastatin => H+ + fluvastatin in the endoplasmic reticulum. hydrolysis of lactone to fluvastatin in hepatocytes, no gene assigned. PMID 15801541, 11950779, 8104114.
- trans-lactone-fluvastatin [endoplasmic reticulum] <=> trans-lactone-fluvastatin [cytosol]. TLACFVSitr, no gene assigned.
- trans-lactone-fluvastatin [cytosol] <=> trans-lactone-fluvastatin [extracellular]. exit of trans-lactone-fluvastatin into hepatic vein for excretion in urine, no gene assigned. PMID 8104114, 11368292.
- ATP [cytosol] + H2O [cytosol] + cerivastatin [cytosol] => ADP [cytosol] + H+ [cytosol] + Pi [cytosol] + cerivastatin [extracellular]. efflux of cerivastatin by P-gp or BCRP from the enterocytes into lumen (EC 7.6.2.2), encoded by ABCB1 or ABCG2. PMID 20103563.
- ATP [cytosol] + H2O [cytosol] + cerivastatin [extracellular] => ADP [cytosol] + H+ [cytosol] + Pi [cytosol] + cerivastatin [cytosol]. cerivastatin uptake by hepatocytes by active transport, no gene assigned. PMID 10976657.
- cerivastatin [extracellular] <=> cerivastatin [cytosol]. cerivastatin uptake by enterocytes, no gene assigned. PMID 10976657.
- cerivastatin [cytosol] <=> cerivastatin [endoplasmic reticulum]. CRVSitr, no gene assigned.
- 2 H+ + NADPH + O2 + SAH + cerivastatin => H2O2 + NADP+ + SAM + cerivastatin-M1 in the endoplasmic reticulum. demethylation of cerivastatin to M1 in hepatocytes (EC 1.14.14.1, 1.14.13.-), encoded by CYP2C8 or CYP3A4. PMID 12433802, 9172950, 10976657, 20739906, 9804052, 11129127.
- H+ + NADPH + O2 + cerivastatin-M1 => H2O + NADP+ + cerivastatin-M24 in the endoplasmic reticulum. hydroxylation of cerivastatin-M1 to M24 in hepatocytes (EC 1.14.14.1, 1.14.13.-), encoded by CYP2C8 or CYP3A4. PMID 10976657, 12433802, 9172950, 20739906, 9804052, 11129127.
- cerivastatin-M24 [endoplasmic reticulum] <=> cerivastatin-M24 [cytosol]. CRVSM24itr, no gene assigned.
- ATP [cytosol] + H2O [cytosol] + cerivastatin-M24 [cytosol] => ADP [cytosol] + H+ [cytosol] + Pi [cytosol] + cerivastatin-M24 [extracellular]. efflux of cerivastatin-M24 into bile (EC 7.6.2.2), encoded by ABCG2. https://link.springer.com/chapter/10.1007/978-1-4419-0840-7_2
- cerivastatin-M24 [cytosol] <=> cerivastatin-M24 [extracellular]. exit of cerivastatin-M24 into hepatic vein, no gene assigned. PMID 10976657.
- UDP-glucuronate + cerivastatin-M1 => UDP + cerivastatin-M1-glucuronide in the endoplasmic reticulum. glucuronidation of cerivastatin-M1 (EC 2.4.1.17), encoded by UGT1A1 or UGT1A3. PMID 9172950, 11950779, 15801541.
- H2O + cerivastatin-M1-glucuronide => glucuronate + H+ + cerivastatin-M1 in the endoplasmic reticulum. beta-glucuronidase of cerivastatin-M1-glucuronide to M1 form (EC 3.2.1.31), no gene assigned. PMID 9172950, 11950779, 15801541.
- cerivastatin-M1-glucuronide => glucuronate + cerivastatin-M22 in the endoplasmic reticulum. spontaneous lactonisation of cerivastatin-M1 acyl glucuronide, no gene assigned. PMID 9172950, 11950779, 15801541.
- cerivastatin-M22 [endoplasmic reticulum] <=> cerivastatin-M22 [cytosol]. CRVSM22itr, no gene assigned.
- H2O + cerivastatin-M22 => H+ + cerivastatin-M1 in the cytosol. hydrolysis of cerivastatin-M22 (lactone) to M1, no gene assigned. PMID 9172950, 11950779, 15801541.
- cerivastatin-M1 [cytosol] <=> cerivastatin-M1 [extracellular]. exit of cerivastatin-M1 into hepatic vein, no gene assigned. PMID 10976657.
- ATP [cytosol] + H2O [cytosol] + cerivastatin-M1 [cytosol] => ADP [cytosol] + H+ [cytosol] + Pi [cytosol] + cerivastatin-M1 [extracellular]. efflux of cerivastatin-M1 into bile (EC 7.6.2.2), encoded by ABCG2. https://link.springer.com/chapter/10.1007/978-1-4419-0840-7_2
- H+ + NADPH + O2 + cerivastatin => H2O + NADP+ + cerivastatin-M23 in the endoplasmic reticulum. hydroxylation of cerivastatin to M23 in hepatocytes (EC 1.14.14.1), encoded by CYP2C8. PMID 12433802, 9172950, 10976657, 20739906, 9804052, 11129127.
- 2 H+ + NADPH + O2 + SAH + cerivastatin-M23 => H2O2 + NADP+ + SAM + cerivastatin-M24 in the endoplasmic reticulum. demethylation of cerivastatin-M23 to M24 in hepatocytes (EC 1.14.14.1, 1.14.13.-), encoded by CYP2C8 or CYP3A4. PMID 10976657, 12433802, 9172950, 20739906, 9804052, 11129127.
- UDP-glucuronate + cerivastatin-M23 => UDP + cerivastatin-M23-glucuronide in the endoplasmic reticulum. glucuronidation of cerivastatin-M23 (EC 2.4.1.17), encoded by UGT1A1 or UGT1A3. PMID 9172950, 11950779, 15801541.
- H2O + cerivastatin-M23-glucuronide => glucuronate + H+ + cerivastatin-M23 in the endoplasmic reticulum. beta-glucuronidase of cerivastatin-M23-glucuronide to M23 form (EC 3.2.1.31), no gene assigned. PMID 9172950, 11950779, 15801541.
- cerivastatin-M23-glucuronide => glucuronate + cerivastatin-M31 in the endoplasmic reticulum. spontaneous lactonisation of cerivastatin-M23 acyl glucuronide, no gene assigned. PMID 9172950, 11950779, 15801541.
- cerivastatin-M31 [cytosol] <=> cerivastatin-M31 [endoplasmic reticulum]. CRVSM31itr, no gene assigned.
- H2O + atorvastatin-lactone => H+ + atorvastatin-acid in the cytosol. conversion of lactone to acid form of atorvastatin in hepatocytes (EC 3.1.1.2), encoded by PON3. PMID 11038166, 14531725, 11950779.
- H+ [extracellular] + atorvastatin-acid [extracellular] <=> H+ [cytosol] + atorvastatin-acid [cytosol]. uptake of atorvastatin by enterocytes by MCT1, encoded by SLC16A1. PMID 10751037, 14695265, 9639576.
- atorvastatin-acid [extracellular] <=> atorvastatin-acid [cytosol]. passive diffusion of atorvastatin into enterocytes, no gene assigned. PMID 21710988, 14531725.
- ATP [cytosol] + H2O [cytosol] + atorvastatin-acid [cytosol] => ADP [cytosol] + H+ [cytosol] + Pi [cytosol] + atorvastatin-acid [extracellular]. efflux of atorvastatin acid by P-gp from the enterocytes into lumen (EC 7.6.2.2), encoded by ABCB1. PMID 10751037, 15616150.
- ATP + atorvastatin-acid => AMP + PPi + atorvastatin-lactone in the cytosol. lactonization of atorvastatin in hepatocytes, no gene assigned. PMID 11038166, 14531725, 11950779.
- atorvastatin-lactone [extracellular] <=> atorvastatin-lactone [cytosol]. passive diffusion of atorvastatin lactone into hepatocytes, no gene assigned. PMID 21710988, 14531725.
- ATP [cytosol] + H2O [cytosol] + atorvastatin-lactone [cytosol] => ADP [cytosol] + H+ [cytosol] + Pi [cytosol] + atorvastatin-lactone [extracellular]. efflux of atorvastatin lactone by P-gp from the enterocytes into lumen (EC 7.6.2.2), encoded by ABCB1. PMID 15616150.
- atorvastatin-lactone [cytosol] <=> atorvastatin-lactone [endoplasmic reticulum]. ATVLACitr, no gene assigned.
- H+ + NADPH + O2 + atorvastatin-lactone => H2O + NADP+ + 2-hydroxy-atorvastatin-lactone / ortho-hydroxy-atorvastatin lactone in the endoplasmic reticulum. cytochrome P450 (atorvastatin-lactone to 2-hydroxy-atorvastatin-lactone) (EC 1.14.13.-, 1.14.14.1), encoded by CYP3A5 or CYP3A4. PMID 14531725, 9804052, 12036392, 15998357, 16388406, 18720283.
- UDP-glucuronate + 2-hydroxy-atorvastatin-lactone / ortho-hydroxy-atorvastatin lactone => H+ + UDP + 2-hydroxy-atorvastatin-lactone-glucuronide in the endoplasmic reticulum. glucuronidation of 2-hydroxy-atorvastatin-lactone in hepatocytes (EC 2.4.1.17), encoded by UGT1A3 or UGT1A4. PMID 17470524, 16258024.
- 2-hydroxy-atorvastatin-lactone-glucuronide [endoplasmic reticulum] <=> 2-hydroxy-atorvastatin-lactone-glucuronide [cytosol]. 2HATVLACGLUCitr, no gene assigned.
- ATP [cytosol] + H2O [cytosol] + 2-hydroxy-atorvastatin-lactone-glucuronide [cytosol] => ADP [cytosol] + H+ [cytosol] + Pi [cytosol] + 2-hydroxy-atorvastatin-lactone-glucuronide [extracellular]. efflux of 2-hydroxy-atorvastatin-lactone-glucuronide into bile, encoded by ABCC2 or ABCB1. PMID 17470524, 16258024.
- H+ + NADPH + O2 + atorvastatin-lactone => H2O + NADP+ + 4-hydroxy-atorvastatin-lactone / para-hydroxy-atorvastatin lactone in the endoplasmic reticulum. cytochrome P450 (atorvastatin-lactone to 4-hydroxy-atorvastatin-lactone) (EC 1.14.13.-, 1.14.14.1), encoded by CYP3A5 or CYP3A4. PMID 14531725, 9804052, 12036392, 15998357, 16388406, 18720283.